Fatty acid metabolism (KEGG pathway)

98 reactions in ModelSEED biochemistry, ordered through shared intermediates.

1. 2 Acetyl-CoA <=> CoA + Acetoacetyl-CoA
  Acetyl-CoA:acetyl-CoA C-acetyltransferase, rxn00178; EC 2.3.1.9; dG'0 5.7 +/- 0.6 kcal/mol (openTECR)
2. NAD + (S)-3-Hydroxybutyryl-CoA <=> NADH + H+ + Acetoacetyl-CoA
  (S)-3-Hydroxybutanoyl-CoA:NAD+ oxidoreductase, rxn01451; EC 1.1.1.211, 1.1.1.35; dG'0 2.1 +/- 1.7 kcal/mol (openTECR)
3. ATP + Acetyl-CoA + H2CO3 <=> ADP + Phosphate + H+ + Malonyl-CoA
  Acetyl-CoA:carbon-dioxide ligase (ADP-forming), rxn00533; EC 6.4.1.2; dG'0 -2.0 +/- 0.4 kcal/mol (eQuilibrator)
4. (S)-3-Hydroxybutyryl-CoA <=> H2O + Crotonyl-CoA
  (S)-3-Hydroxybutanoyl-CoA hydro-lyase, rxn02167; EC 4.2.1.-, 4.2.1.17, 4.2.1.55; dG'0 0.8 +/- 0.3 kcal/mol (openTECR)
5. Crotonyl-CoA + FADH2 => FAD + Butyryl-CoA
  Butanoyl-CoA:oxygen 2-oxidoreductase, rxn00872; EC 1.3.3.6, 1.3.8.1, 1.3.99.-, 1.3.99.2, 1.3.99.3
6. Acetyl-CoA + Butyryl-CoA <=> CoA + 3-Oxohexanoyl-CoA
  butanoyl-CoA:acetyl-CoA C-butanoyltransferase, rxn00874; EC 2.3.1.16, 2.3.1.9; dG'0 7.2 +/- 0.5 kcal/mol (eQuilibrator)
7. NAD + (S)-Hydroxyhexanoyl-CoA <=> NADH + H+ + 3-Oxohexanoyl-CoA
  (S)-hydroxyhexanoyl-CoA:NAD+ oxidoreductase, rxn03249; EC 1.1.1.211, 1.1.1.35; dG'0 2.9 +/- 1.8 kcal/mol (openTECR)
8. (S)-3-Hydroxydodecanoyl-CoA <=> H2O + (2E)-Dodecenoyl-CoA
  (S)-3-Hydroxydodecanoyl-CoA hydro-lyase, rxn02911; EC 4.2.1.17, 4.2.1.74; dG'0 0.6 +/- 0.4 kcal/mol (eQuilibrator)
9. NADPH + H+ + (2E)-Dodecenoyl-CoA => NADP + Lauroyl-CoA
  trans-Dodec-2-enoyl-CoA reductase, rxn02719; EC 1.3.1.38, 1.3.1.8; dG'0 -15.5 +/- 0.4 kcal/mol (eQuilibrator)
10. Acetyl-CoA + Lauroyl-CoA <=> CoA + 3-Oxotetradecanoyl-CoA
  Lauroyl-CoA:acetyl-CoA C-acyltransferase, rxn06510; EC 2.3.1.16; dG'0 7.4 +/- 0.4 kcal/mol (eQuilibrator)
11. NAD + (S)-3-Hydroxytetradecanoyl-CoA <=> NADH + H+ + 3-Oxotetradecanoyl-CoA
  (S)-3-Hydroxytetradecanoyl-CoA:NAD+ oxidoreductase, rxn06777; EC 1.1.1.211, 1.1.1.35; dG'0 6.4 +/- 0.3 kcal/mol (eQuilibrator)
12. NAD + (S)-3-Hydroxyhexadecanoyl-CoA <=> NADH + H+ + 3-Oxopalmitoyl-CoA
  (S)-3-Hydroxyhexadecanoyl-CoA:NAD+ oxidoreductase, rxn03239; EC 1.1.1.211, 1.1.1.35; dG'0 6.4 +/- 0.3 kcal/mol (eQuilibrator)
13. Acetyl-CoA + Myristoyl-CoA <=> CoA + 3-Oxopalmitoyl-CoA
  myristoyl-CoA:acetylCoA C-myristoyltransferase, rxn02804; EC 2.3.1.155, 2.3.1.16; dG'0 7.4 +/- 0.4 kcal/mol (eQuilibrator)
14. (S)-3-Hydroxyhexadecanoyl-CoA <=> H2O + (2E)-Hexadecenoyl-CoA
  (S)-3-Hydroxyhexadecanoyl-CoA hydro-lyase, rxn03240; EC 4.2.1.17, 4.2.1.74; dG'0 0.6 +/- 0.4 kcal/mol (eQuilibrator)
15. NADPH + H+ + (2E)-Hexadecenoyl-CoA => NADP + Palmitoyl-CoA
  hexadecanoyl-CoA:NADP+ trans-2-oxidoreductase, rxn00945; EC 1.3.1.38, 1.3.1.8; dG'0 -16.2 +/- 0.6 kcal/mol (eQuilibrator)
16. H2O + Palmitoyl-CoA => CoA + H+ + Palmitate
  Palmitoyl-CoA hydrolase, rxn00943; EC 3.1.2.2, 3.1.2.22; dG'0 -6.7 +/- 1.5 kcal/mol (dGPredictor)
17. ATP + CoA + Palmitate <=> PPi + AMP + Palmitoyl-CoA
  Palmitate:CoA ligase (AMP-forming), rxn00947; EC 6.2.1.3; dG'0 -3.2 +/- 1.6 kcal/mol (dGPredictor)
18. Palmitoyl-CoA + Carnitine <=> CoA + L-Palmitoylcarnitine
  Palmitoyl-CoA:L-carnitine O-palmitoyltransferase, rxn01409; EC 2.3.1.21; dG'0 0.4 +/- 0.0 kcal/mol (openTECR)
19. (S)-3-Hydroxytetradecanoyl-CoA <=> H2O + (2E)-Tetradecenoyl-CoA
  (S)-3-Hydroxytetradecanoyl-CoA hydro-lyase, rxn03241; EC 4.2.1.17, 4.2.1.74; dG'0 0.6 +/- 0.4 kcal/mol (eQuilibrator)
20. NADPH + H+ + (2E)-Tetradecenoyl-CoA => NADP + Myristoyl-CoA
  trans-Tetradec-2-enoyl-CoA reductase, rxn02802; EC 1.3.1.38, 1.3.1.8; dG'0 -15.5 +/- 0.4 kcal/mol (eQuilibrator)
21. NAD + (S)-3-Hydroxydodecanoyl-CoA <=> NADH + H+ + 3-Oxododecanoyl-CoA
  (S)-3-hydroxydodecanoyl-CoA:NAD+ oxidoreductase, rxn03242; EC 1.1.1.211, 1.1.1.35; dG'0 6.4 +/- 0.3 kcal/mol (eQuilibrator)
22. Acetyl-CoA + Decanoyl-CoA <=> CoA + 3-Oxododecanoyl-CoA
  Decanoyl-CoA:acetyl-CoA C-acyltransferase, rxn03243; EC 2.3.1.16; dG'0 7.4 +/- 0.4 kcal/mol (eQuilibrator)
23. NAD + (S)-Hydroxydecanoyl-CoA <=> NADH + H+ + 3-Oxodecanoyl-CoA
  (S)-hydroxydecanoyl-CoA:NAD+ oxidoreductase, rxn03244; EC 1.1.1.211, 1.1.1.35; dG'0 6.4 +/- 0.3 kcal/mol (eQuilibrator)
24. Acetyl-CoA + Octanoyl-CoA <=> CoA + 3-Oxodecanoyl-CoA
  Octanoyl-CoA:acetyl-CoA C-acyltransferase, rxn02680; EC 2.3.1.16; dG'0 7.4 +/- 0.4 kcal/mol (eQuilibrator)
25. (S)-Hydroxydecanoyl-CoA <=> H2O + (2E)-Decenoyl-CoA
  (S)-Hydroxydecanoyl-CoA hydro-lyase, rxn03245; EC 4.2.1.17, 4.2.1.74; dG'0 0.6 +/- 0.4 kcal/mol (eQuilibrator)
26. NADPH + H+ + (2E)-Decenoyl-CoA => NADP + Decanoyl-CoA
  trans-Dec-2-enoyl-CoA reductase, rxn03252; EC 1.3.1.38, 1.3.1.8; dG'0 -15.5 +/- 0.4 kcal/mol (eQuilibrator)
27. NAD + (S)-Hydroxyoctanoyl-CoA <=> NADH + H+ + 3-Oxooctanoyl-CoA
  (S)-hydroxyoctanoyl-CoA:NAD+ oxidoreductase, rxn03246; EC 1.1.1.211, 1.1.1.35; dG'0 6.4 +/- 0.3 kcal/mol (eQuilibrator)
28. Acetyl-CoA + Hexanoyl-CoA <=> CoA + 3-Oxooctanoyl-CoA
  Hexanoyl-CoA:acetyl-CoA C-acyltransferase, rxn03248; EC 2.3.1.16; dG'0 7.4 +/- 0.4 kcal/mol (eQuilibrator)
29. (S)-Hydroxyoctanoyl-CoA <=> H2O + (2E)-Octenoyl-CoA
  (S)-Hydroxyoctanoyl-CoA hydro-lyase, rxn03247; EC 4.2.1.17, 4.2.1.74; dG'0 0.6 +/- 0.4 kcal/mol (eQuilibrator)
30. NADPH + H+ + (2E)-Octenoyl-CoA => NADP + Octanoyl-CoA
  trans-Oct-2-enoyl-CoA reductase, rxn02678; EC 1.3.1.38, 1.3.1.8; dG'0 -15.5 +/- 0.4 kcal/mol (eQuilibrator)
31. (S)-Hydroxyhexanoyl-CoA <=> H2O + (2E)-Hexenoyl-CoA
  (S)-Hydroxyhexanoyl-CoA hydro-lyase, rxn03250; EC 4.2.1.-, 4.2.1.17, 4.2.1.74; dG'0 0.2 +/- 0.0 kcal/mol (openTECR)
32. FADH2 + (2E)-Hexenoyl-CoA => FAD + Hexanoyl-CoA
  Hexanoyl-CoA:(acceptor) 2,3-oxidoreductase, rxn03251; EC 1.3.3.6, 1.3.8.1, 1.3.99.-, 1.3.99.13, 1.3.99.3
33. NAD + Butyryl-ACP <=> NADH + 2 H+ + But-2-enoyl-[acyl-carrier protein]
  Butyryl-[acyl-carrier protein]:malonyl-CoA C-acyltransferase(decarboxylating, oxoacyl- and enoyl-reducing), rxn05322; EC 1.3.1.9, 2.3.1.86
34. NAD + Myristoyl-ACP <=> NADH + 2 H+ + (2E)-Tetradecenoyl-[acp]
  Tetradecanoyl-[acyl-carrier protein]:malonyl-CoA C-acyltransferase(decarboxylating, oxoacyl- and enoyl-reducing), rxn05323; EC 1.3.1.9, 2.3.1.86
35. NAD + Dodecanoyl-ACP <=> NADH + 2 H+ + (2E)-Dodecenoyl-[acp]
  Dodecanoyl-[acyl-carrier protein]:malonyl-CoA C-acyltransferase(decarboxylating, oxoacyl- and enoyl-reducing), rxn05324; EC 1.3.1.9, 2.3.1.86
36. NAD + Octanoyl-ACP <=> NADH + H+ + (2E)-Octenoyl-[acp]
  Octanoyl-[acyl-carrier protein]:malonyl-CoA C-acyltransferase(decarboxylating, oxoacyl- and enoyl-reducing), rxn05325; EC 1.3.1.9, 2.3.1.86
37. NAD + Hexanoyl-ACP <=> NADH + H+ + (2E)-Hexenoyl-[acp]
  Hexanoyl-[acyl-carrier protein]:malonyl-CoA C-acyltransferase(decarboxylating, oxoacyl- and enoyl-reducing), rxn05326; EC 1.3.1.9, 2.3.1.86
38. NAD + Decanoyl-ACP <=> NADH + 2 H+ + (2E)-Decenoyl-[acp]
  Decanoyl-[acyl-carrier protein]:malonyl-CoA C-acyltransferase(decarboxylating, oxoacyl- and enoyl-reducing), rxn05327; EC 1.3.1.9, 2.3.1.86
39. NAD + hexadecanoyl-acp <=> NADH + H+ + (2E)-Hexadecenoyl-[acp]
  Hexadecanoyl-[acyl-carrier protein]:malonyl-CoA C-acyltransferase(decarboxylating, oxoacyl- and enoyl-reducing), rxn05328; EC 1.3.1.9, 2.3.1.86
40. (R)-3-Hydroxybutanoyl-[acyl-carrier protein] <=> H2O + But-2-enoyl-[acyl-carrier protein]
  (3R)-3-Hydroxybutanoyl-[acyl-carrier-protein] hydro-lyase, rxn05329; EC 4.2.1.58
41. D-3-Hydroxyhexanoyl-[acp] <=> H2O + (2E)-Hexenoyl-[acp]
  (3R)-3-Hydroxybutanoyl-[acyl-carrier-protein] hydro-lyase, rxn05330; EC 2.3.1.85, 2.3.1.86, 4.2.1.58, 4.2.1.59
42. D-3-Hydroxydodecanoyl-[acp] <=> H2O + (2E)-Dodecenoyl-[acp]
  (3R)-3-Hydroxybutanoyl-[acyl-carrier-protein] hydro-lyase, rxn05331; EC 2.3.1.85, 2.3.1.86, 4.2.1.58, 4.2.1.59, 4.2.1.60, 4.2.1.61
43. 2 H+ + R-3-hydroxypalmitoyl-acyl-carrierprotein- <=> H2O + (2E)-Hexadecenoyl-[acp]
  (3R)-3-Hydroxypalmitoyl-[acyl-carrier-protein] hydro-lyase, rxn05332; EC 2.3.1.85, 2.3.1.86, 4.2.1.61
44. (R)-3-Hydroxydecanoyl-[acyl-carrier protein] <=> H2O + H+ + (2E)-Decenoyl-[acp]
  (3R)-3-Hydroxybutanoyl-[acyl-carrier-protein] hydro-lyase, rxn05333; EC 2.3.1.85, 2.3.1.86, 4.2.1.58, 4.2.1.60, 4.2.1.61
45. (R)-3-Hydroxyoctanoyl-[acyl-carrier protein] <=> H2O + (2E)-Octenoyl-[acp]
  (3R)-3-Hydroxybutanoyl-[acyl-carrier-protein] hydro-lyase, rxn05334; EC 2.3.1.85, 2.3.1.86, 4.2.1.58, 4.2.1.59, 4.2.1.61
46. HMA <=> H2O + (2E)-Tetradecenoyl-[acp]
  (3R)-3-Hydroxypalmitoyl-[acyl-carrier-protein] hydro-lyase, rxn05335; EC 2.3.1.85, 2.3.1.86, 4.2.1.59, 4.2.1.61
47. NADP + 2 H+ + R-3-hydroxypalmitoyl-acyl-carrierprotein- <=> NADPH + 3-oxohexadecanoyl-acp
  (3R)-3-Hydroxypalmitoyl-[acyl-carrier-protein]:NADP+ oxidoreductase, rxn05336; EC 1.1.1.100, 2.3.1.85, 2.3.1.86
48. NADP + D-3-Hydroxyhexanoyl-[acp] <=> NADPH + 3-Oxohexanoyl-[acp]
  (3R)-3-Hydroxyhexanoyl-[acyl-carrier-protein]:NADP+ oxidoreductase, rxn05337; EC 1.1.1.100, 2.3.1.85, 2.3.1.86
49. NADP + (R)-3-Hydroxydecanoyl-[acyl-carrier protein] <=> NADPH + H+ + 3-oxodecanoyl-acp
  (3R)-3-Hydroxydecanoyl-[acyl-carrier-protein]:NADP+ oxidoreductase, rxn05338; EC 1.1.1.100, 2.3.1.85, 2.3.1.86
50. NADP + (R)-3-Hydroxybutanoyl-[acyl-carrier protein] <=> NADPH + Acetoacetyl-ACP
  (3R)-3-Hydroxybutanoyl-[acyl-carrier protein]:NADP+ oxidoreductase, rxn05339; EC 1.1.1.100, 2.3.1.85, 2.3.1.86
51. NADP + D-3-Hydroxydodecanoyl-[acp] <=> NADPH + 3-oxododecanoyl-acp
  (3R)-3-Hydroxydodecanoyl-[acyl-carrier-protein]:NADP+ oxidoreductase, rxn05340; EC 1.1.1.100, 2.3.1.85, 2.3.1.86
52. NADP + (R)-3-Hydroxyoctanoyl-[acyl-carrier protein] <=> NADPH + H+ + 3-oxooctanoyl-acp
  (3R)-3-Hydroxyoctanoyl-[acyl-carrier-protein]:NADP+ oxidoreductase, rxn05341; EC 1.1.1.100, 2.3.1.85, 2.3.1.86
53. NADP + HMA <=> NADPH + 3-oxotetradecanoyl-acp
  (3R)-3-Hydroxytetradecanoyl-[acyl-carrier-protein]:NADP+ oxidoreductase, rxn05342; EC 1.1.1.100, 2.3.1.85, 2.3.1.86
54. Acetyl-CoA + ACP <=> CoA + Acetyl-ACP
  acetyl-CoA:[acyl-carrier-protein] S-acetyltransferase, rxn05349; EC 2.3.1.179, 2.3.1.180, 2.3.1.38, 2.3.1.85, 2.3.1.86
55. Malonyl-acyl-carrierprotein- + Acetyl-ACP <=> CO2 + Acetoacetyl-ACP + ACP
  Acyl-[acyl-carrier-protein]:malonyl-[acyl-carrier-protein] C-acyltransferase (decarboxylating), rxn05347; EC 2.3.1.179, 2.3.1.180, 2.3.1.41, 2.3.1.85, 2.3.1.86
56. NADP + Myristoyl-ACP <=> NADPH + 2 H+ + (2E)-Tetradecenoyl-[acp]
  Tetradecanoyl-[acyl-carrier protein]:malonyl-CoA C-acyltransferase(decarboxylating, oxoacyl- and enoyl-reducing and thioester-hydrolysing), rxn05351; EC 1.3.1.10, 2.3.1.85
57. NADP + Octanoyl-ACP <=> NADPH + H+ + (2E)-Octenoyl-[acp]
  Octanoyl-[acyl-carrier protein]:malonyl-CoA C-acyltransferase(decarboxylating, oxoacyl- and enoyl-reducing and thioester-hydrolysing), rxn05352; EC 1.3.1.10, 1.3.1.39, 2.3.1.85
58. NADP + Butyryl-ACP <=> NADPH + 2 H+ + But-2-enoyl-[acyl-carrier protein]
  Butyryl-[acyl-carrier protein]:malonyl-CoA C-acyltransferase(decarboxylating, oxoacyl- and enoyl-reducing and thioester-hydrolysing), rxn05353; EC 1.3.1.10
59. NADP + hexadecanoyl-acp <=> NADPH + H+ + (2E)-Hexadecenoyl-[acp]
  Hexadecanoyl-[acyl-carrier protein:malonyl-CoA C-acyltransferase(decarboxylating, oxoacyl- and enoyl-reducing and thioester-hydrolysing), rxn05354; EC 1.3.1.10, 2.3.1.85
60. NADP + Dodecanoyl-ACP <=> NADPH + 2 H+ + (2E)-Dodecenoyl-[acp]
  Dodecanoyl-[acyl-carrier protein]: malonyl-CoA C-acyltransferase(decarboxylating, oxoacyl- and enoyl-reducing and thioester-hydrolysing), rxn05355; EC 1.3.1.10, 1.3.1.39, 2.3.1.85, 2.3.1.86
61. NADP + Decanoyl-ACP <=> NADPH + 2 H+ + (2E)-Decenoyl-[acp]
  Decanoyl-[acyl-carrier protein]:malonyl-CoA C-acyltransferase(decarboxylating, oxoacyl- and enoyl-reducing and thioester-hydrolysing), rxn05356; EC 1.3.1.10, 2.3.1.85
62. NADP + Hexanoyl-ACP <=> NADPH + H+ + (2E)-Hexenoyl-[acp]
  Hexanoyl-[acyl-carrier protein]:oxoacyl- and enoyl-reducing and thioester-hydrolysing), rxn05357; EC 1.3.1.10, 1.3.1.39, 2.3.1.85
63. CoA + H+ + hexadecanoyl-acp <=> Palmitoyl-CoA + ACP
  [Acyl-carrier-protein] acetyltransferase, rxn05458
64. H+ + Malonyl-CoA + Palmitoyl-CoA <=> CoA + CO2 + 3-Oxostearoyl-CoA
  R07758, rxn07572; EC 2.3.1.-, 2.3.1.199
65. NADPH + H+ + 3-Oxostearoyl-CoA <=> NADP + 3-Hydroxystearoyl-CoA
  R07759, rxn07573; EC 1.1.1.-; dG'0 -6.3 +/- 0.3 kcal/mol (eQuilibrator)
66. 3-Hydroxystearoyl-CoA <=> H2O + (2E)-Octadecenoyl-CoA
  R07760, rxn07574; EC 4.2.1.-; dG'0 0.6 +/- 0.4 kcal/mol (eQuilibrator)
67. NADPH + H+ + (2E)-Octadecenoyl-CoA => NADP + strcoa
  R07761, rxn07575; EC 1.3.1.-, 1.3.1.38, 1.3.1.93; dG'0 -15.5 +/- 0.4 kcal/mol (eQuilibrator)
68. O2 + 2 H+ + strcoa + 2 Ferrocytochrome b5 <=> 2 H2O + Oleoyl-CoA + 2 Ferricytochrome b5
  steroyl-CoA,hydrogen-donor:oxygen oxidoreductase, rxn14024; EC 1.14.19.1
69. H+ + Malonyl-CoA + ACP <=> CoA + Malonyl-acyl-carrierprotein-
  Malonyl-CoA:[acyl-carrier-protein] S-malonyltransferase, rxn05465; EC 2.3.1.39, 2.3.1.85, 2.3.1.86
70. Octanoyl-ACP + Malonyl-acyl-carrierprotein- <=> CO2 + 3-oxodecanoyl-acp + ACP
  Octanoyl-[acyl-carrier protein]:malonyl-[acyl-carrier-protein] C-acyltransferase (decarboxylating), rxn05343; EC 2.3.1.179, 2.3.1.180, 2.3.1.41, 2.3.1.85, 2.3.1.86
71. H2O + hexadecanoyl-acp <=> Palmitate + ACP
  Oleoyl-[acyl-carrier protein] hydrolase, rxn06033; EC 2.3.1.85, 3.1.2.14
72. O2 + Linoleoyl-CoA + AH2 <=> 2 H2O + gamma-Linolenoyl-CoA + A
  Linoleoyl-CoA, hydrogen-donor:oxygen oxidoreductase, rxn06492; EC 1.14.19.3
73. O2 + AH2 + alpha-Linolenoyl-CoA <=> 2 H2O + A + Stearidonoyl-CoA
  R07933, rxn07723; EC 1.14.19.3
74. (6Z,9Z,12Z,15Z,18Z,21Z)-3-Hydroxytetracosahexa-6,9,12,15,18,21- enoyl-CoA <=> H2O + (2E,6Z,9Z,12Z,15Z,18Z,21Z)-Tetracosahepta-2,6,9,12,15,18,21-enoyl- CoA
  R07935, rxn07725; EC 4.2.1.-; dG'0 0.6 +/- 0.4 kcal/mol (eQuilibrator)
75. FADH2 + (2E,6Z,9Z,12Z,15Z,18Z,21Z)-Tetracosahepta-2,6,9,12,15,18,21-enoyl- CoA => FAD + (6Z,9Z,12Z,15Z,18Z,21Z)-Tetracosahexaenoyl-CoA
  R07934, rxn07724; EC 1.3.3.6
76. NAD + (6Z,9Z,12Z,15Z,18Z,21Z)-3-Hydroxytetracosahexa-6,9,12,15,18,21- enoyl-CoA <=> NADH + H+ + (6Z,9Z,12Z,15Z,18Z,21Z)-3-Oxotetracosahexa-6,9,12,15,18,21-enoyl-CoA
  R07936, rxn07726; EC 1.1.1.211; dG'0 6.4 +/- 0.3 kcal/mol (eQuilibrator)
77. Acetyl-CoA + (4Z,7Z,10Z,13Z,16Z,19Z)-Docosahexaenoyl-CoA <=> CoA + (6Z,9Z,12Z,15Z,18Z,21Z)-3-Oxotetracosahexa-6,9,12,15,18,21-enoyl-CoA
  R07937, rxn07727; EC 2.3.1.16; dG'0 7.4 +/- 0.4 kcal/mol (eQuilibrator)
78. (6Z,9Z,12Z,15Z,18Z)-3-Hydroxytetracosapenta-6,9,12,15,18-enoyl-CoA <=> H2O + (2E,6Z,9Z,12Z,15Z,18Z)-Tetracosahexa-2,6,9,12,15,18-enoyl-CoA
  R07951, rxn07741; EC 4.2.1.-; dG'0 0.6 +/- 0.4 kcal/mol (eQuilibrator)
79. FADH2 + (2E,6Z,9Z,12Z,15Z,18Z)-Tetracosahexa-2,6,9,12,15,18-enoyl-CoA => FAD + (6Z,9Z,12Z,15Z,18Z)-Tetracosapentaenoyl-CoA
  R07950, rxn07740; EC 1.3.3.6
80. NAD + (6Z,9Z,12Z,15Z,18Z)-3-Hydroxytetracosapenta-6,9,12,15,18-enoyl-CoA <=> NADH + H+ + (6Z,9Z,12Z,15Z,18Z)-3-Oxotetracosapenta-6,9,12,15,18-enoyl-CoA
  R07952, rxn07742; EC 1.1.1.211; dG'0 6.4 +/- 0.3 kcal/mol (eQuilibrator)
81. Acetyl-CoA + (4Z,7Z,10Z,13Z,16Z)-Docosapentaenoyl-CoA <=> CoA + (6Z,9Z,12Z,15Z,18Z)-3-Oxotetracosapenta-6,9,12,15,18-enoyl-CoA
  R07953, rxn07743; EC 2.3.1.16; dG'0 7.4 +/- 0.4 kcal/mol (eQuilibrator)
82. FADH2 + (2E)-Hexadecenoyl-CoA => FAD + Palmitoyl-CoA
  Palmitoyl-CoA:oxygen 2-oxidoreductase, rxn00946; EC 1.3.3.6, 1.3.8.9, 1.3.99.-, 1.3.99.13, 1.3.99.3
83. FADH2 + (2E)-Octenoyl-CoA => FAD + Octanoyl-CoA
  Octanoyl-CoA:oxygen 2-oxidoreductase, rxn02679; EC 1.3.3.6, 1.3.99.-, 1.3.99.13, 1.3.99.3
84. FADH2 + (2E)-Dodecenoyl-CoA => FAD + Lauroyl-CoA
  Lauroyl-CoA:(acceptor) 2,3-oxidoreductase, rxn02720; EC 1.3.3.6, 1.3.99.-, 1.3.99.13, 1.3.99.3
85. FADH2 + (2E)-Tetradecenoyl-CoA => FAD + Myristoyl-CoA
  Tetradecanoyl-CoA:(acceptor) 2,3-oxidoreductase, rxn02803; EC 1.3.3.6, 1.3.99.-, 1.3.99.13, 1.3.99.3
86. FADH2 + (2E)-Decenoyl-CoA => FAD + Decanoyl-CoA
  Decanoyl-CoA:(acceptor) 2,3-oxidoreductase, rxn03253; EC 1.3.3.6, 1.3.99.-, 1.3.99.13, 1.3.99.3
87. NADPH + H+ + (2E)-Hexenoyl-CoA => NADP + Hexanoyl-CoA
  trans-Hex-2-enoyl-CoA reductase, rxn04793; EC 1.3.1.38, 1.3.1.8; dG'0 -15.2 +/- 0.6 kcal/mol (eQuilibrator)
88. Myristoyl-ACP + Malonyl-acyl-carrierprotein- <=> CO2 + 3-oxohexadecanoyl-acp + ACP
  Tetradecanoyl-[acyl-carrier protein]:malonyl-[acyl-carrier-protein] C-acyltransferase (decarboxylating), rxn05344; EC 2.3.1.179, 2.3.1.180, 2.3.1.41, 2.3.1.85, 2.3.1.86
89. Dodecanoyl-ACP + Malonyl-acyl-carrierprotein- <=> CO2 + 3-oxotetradecanoyl-acp + ACP
  dodecanoyl-[acyl-carrier-protein]:malonyl-[acyl-carrier-protein] C-acyltransferase (decarboxylating), rxn05345; EC 2.3.1.179, 2.3.1.180, 2.3.1.41, 2.3.1.85, 2.3.1.86
90. Butyryl-ACP + Malonyl-acyl-carrierprotein- <=> CO2 + 3-Oxohexanoyl-[acp] + ACP
  butyryl-[acyl-carrier protein]:malonyl-[acyl-carrier-protein] C-acyltransferase (decarboxylating), rxn05346; EC 2.3.1.179, 2.3.1.180, 2.3.1.41, 2.3.1.85, 2.3.1.86
91. Decanoyl-ACP + Malonyl-acyl-carrierprotein- <=> CO2 + 3-oxododecanoyl-acp + ACP
  Decanoyl-[acyl-carrier protein]:malonyl-[acyl-carrier-protein] C-acyltransferase (decarboxylating), rxn05348; EC 2.3.1.179, 2.3.1.180, 2.3.1.41, 2.3.1.85, 2.3.1.86
92. H+ + Hexanoyl-ACP + Malonyl-acyl-carrierprotein- <=> CO2 + 3-oxooctanoyl-acp + ACP
  hexanoyl-[acyl-carrier protein]:malonyl-[acyl-carrier-protein] C-acyltransferase (decarboxylating), rxn05350; EC 2.3.1.179, 2.3.1.180, 2.3.1.41, 2.3.1.85, 2.3.1.86
93. O2 + AH2 + Stearoyl-[acyl-carrier protein] <=> 2 H2O + 3 H+ + A + Octadecenoyl-ACP
  Acyl-[acyl-carrier-protein],hydrogen-donor:oxygen oxidoreductase, rxn06369; EC 1.14.19.2
94. H+ + hexadecanoyl-acp + Malonyl-acyl-carrierprotein- <=> CO2 + ACP + 3-Oxostearoyl-[acp]
  R07762, rxn07576; EC 2.3.1.-, 2.3.1.179, 2.3.1.41
95. NADPH + H+ + 3-Oxostearoyl-[acp] <=> NADP + 3-Hydroxystearoyl-[acp]
  R07763, rxn07577; EC 1.1.1.100
96. 3-Hydroxystearoyl-[acp] <=> H2O + (2E)-Octadecenoyl-[acp]
  R07764, rxn07578; EC 4.2.1.-
97. NADH + (2E)-Octadecenoyl-[acp] <=> NAD + Stearoyl-[acyl-carrier protein]
  R07765, rxn07579; EC 1.3.1.-, 1.3.1.9
98. Acetyl-CoA + Malonyl-acyl-carrierprotein- <=> CoA + CO2 + Acetoacetyl-ACP
  FabH, rxn08766; EC 2.3.1.180